Automatic matches of the figure's words to Homo sapiens gene names (unchecked): IL6, BMP8A, FGF23, BMP1, GDF2, BMP10, GDF7, FGF10, PDGFB, PDGFA, FGF12, BMP2, GDF6, GDF1, FGF22, BMP6, FGF18, FGF11, FGF17, FGF19, TNFRSF9, CCL2, GDF3, DKK1, FGF13, FGF14, FGF20, FGF21, BMP5, TNF, EDN1, TNFRSF11A, TGFB1, FGF9, PDGFC, BMP7, BMP8B, GDF5, PDGFD, BMP3, BMP4, FGF3, FGF8, FGF5, FGF6, FGF7, PGF, FGF16, FGF1, FGF2, VEGFD, FGF4, VEGFB, VEGFC, TGFB3, TGFB2, BMP15, VEGFA

Caption: The vicious cycle of bone metastases in the osteoblastic pathway, in which tumor cells secrete other factors (interleukins, prostaglandin e, tumor necrosis factor, and macrophage-stimulating factor). Parathyroid hormone-related protein induces osteoclastogenesis by upregulating the RANK ligand. The activated osteoclasts in turn produce transforming growth factor-beta and insulin growth factor which promote cancer cell growth. in the osteoblastic vicious cycle, breast cancer cells produce osteoblast-stimulating factors, such as bone morphogenic protein, fibroblast growth factor, and platelet-derived growth factor. Parathyroid hormone-related protein is also overexpressed. it activates endothelin-1, which downregulates Dickkopf-1, a negative regulator of osteoblastogenesis. The activated osteoblasts in turn produce factors including interleukin-6, monocyte chemotactic protein-1, vascular endothelial growth factor, MIP-2, which facilitate breast cancer cell colonization and survival upon arrival in the bone microenvironment. In reality, there is a complex interplay between the two cycles.,,,Abbreviations: BMP, bone morphogenic protein; IGF, insulin growth factor; PTHrP, parathyroid hormone-related protein; ET-1, endothelin-1; PDGF, platelet-derived growth factor; IL-6, interleukin-6; FGF, fibroblast growth factor; PG-E, prostaglandin E; TNF, tumor necrosis factor; MCP, monocyte chemotactic protein-1; TGF-B, transforming growth factor beta; VEGF, vascular endothelial growth factor.
Paper: Optimal management of bone metastases in breast cancer patients. MH Wong, et al. Breast Cancer (Dove Med Press). 2011;3:35-60. PMC3846421, Figure 1
Pathway figure: Vicious cycle of bone metastases in the osteoblastic pathway, in which tumor cells secrete other factors (interleukins, prostaglandin e, tumor necrosis factor, and macrophage-stimulating factor)
